Exploring Quercetin Anti-Osteoporosis Pharmacological Mechanisms with In Silico and In Vivo Models
Exploring Quercetin Anti-Osteoporosis Pharmacological Mechanisms with In Silico and In Vivo Models. Ying Hu, et al. Life (Basel). 2022 Jul;12(7):980. PMC9322149, F4

Potential hub targets of QCT toward anti-OP activity in the TNF signaling pathway generated by the KEGG mapper. The red rectangles indicate the identified proteins and the green rectangles indicate the unidentified proteins.

Candidate Homo sapiens genes, from OCR of the figure and alias matching: TNF, TRADD, TRAF2, FADD, ITCH, CA1, LIF, EDA, SELE, CELA1
Candidate Mus musculus genes, from OCR of the figure and alias matching: Tnf, Tradd, Traf2, Rip, Fadd, Itch, Dep1, Lif, Eda, Sele, Cela1
